MNXR103320: EX M03134

Reaction: pentanoate (MNXM3382) [side 1] = pentanoate (MNXM3382) [side 2]
Mass and charge balanced. Transport between compartments.

The same reaction in each source database:
- BiGG EX_M03134_e (EX M03134): Valeric Acid [model boundary] = Valeric Acid [extracellular]
- BiGG EX_pta_e (Pentanoate exchange): Pentanoate [model boundary] = Pentanoate [extracellular]
- BiGG HMR_0164 (HMR 0164): Valeric Acid [cytosol] = Valeric Acid [extracellular]
- BiGG PTAtex (Pentanoate transport via diffusion (extracellular to periplasm)): Pentanoate [periplasm] = Pentanoate [extracellular]
- VMH HMR_0164: Valeric Acid [extracellular] => Valeric Acid [cytosol]
- VMH M03134tex: Valeric Acid [extracellular] => Valeric Acid [periplasm]
